Acetyl-CoA biosynthesis in Rattus norvegicus (Rat)

Class: Metabolic intermediate biosynthesis

Sub-pathway: acetyl-CoA from malonyl-CoA
Step 1 of 1: Malonyl-CoA decarboxylase, mitochondrial, gene Mlycd, UniProt Q920F5, EC 4.1.1.9
  malonyl-CoA + H(+) => acetyl-CoA + CO2 [RHEA:18781] PMID:10229677, PMID:12297032, PMID:16298369
  Regulation: Malonyl-CoA decarboxylase activity does not require any cofactors or divalent metal ions.
  Location: Cytoplasm. Mitochondrion matrix. Peroxisome. Peroxisome matrix
  Function: Catalyzes the conversion of malonyl-CoA to acetyl-CoA. In the fatty acid biosynthesis MCD selectively removes malonyl-CoA and thus assures that methyl-malonyl-CoA is the only chain elongating substrate for fatty acid synthase and that fatty acids with multiple methyl side chains are produced. In peroxisomes it may be involved in degrading intraperoxisomal malonyl-CoA, which is generated by the peroxisomal beta-oxidation of odd chain-length dicarboxylic fatty acids. Plays a role in the metabolic balance between glucose and lipid oxidation in muscle independent of alterations in insulin signaling. May play a role in controlling the extent of ischemic injury by promoting glucose oxidation.
